# ACOT1
Organism: Homo sapiens
Identifier: Q86TX2
Protein name: Acyl-coenzyme A thioesterase 1

Regulation collected from pathway and interaction resources:
- PPARA (Peroxisome proliferator-activated receptor alpha) activates ACOT1 [SPIKE; PMID 20813756]

Intercellular roles and location: intracellular